Ortholog: U12 small nuclear RNA
KEGG ortholog K28310
Symbol: RNU12

## Diseases
  Autosomal recessive spinocerebellar ataxias (H01891)

## Functional classification
  KEGG Orthology (KO) > Brite Hierarchies > Protein families: genetic information processing > Spliceosome
  KEGG Orthology (KO) > Brite Hierarchies > RNA family > Non-coding RNAs
  Spliceosome > Splicing related RNAs
  Non-coding RNAs > Small nuclear RNA > Sm-class snRNA

## Genes in model organisms
  Homo sapiens (human): RNU12
  Mus musculus (house mouse): Rnu12, Gm23502, Gm25703, Gm24525
  Drosophila melanogaster (fruit fly): snRNA:U12
  Arabidopsis thaliana (thale cress): U12
  Rattus norvegicus (rat): Rnu12, 120094536, Rnu12-2l, 120102117
  Danio rerio (zebrafish): 137490790

## References
  Norppa AJ and Frilander MJ. The integrity of the U12 snRNA 3' stem-loop is necessary for its overall stability. Nucleic Acids Res 49:2835-2847 (2021) PMID:33577674
